Fgfr4, fibroblast growth factor receptor 4 (Rattus norvegicus)
============================================================

Lipid-related gene in the LIPID MAPS Proteome Database (LMP012471). Gene ID 25114. UniProt Q498D6.

Alternate names: fibroblast growth factor receptor 4; FGFR-4;
Map Location: 17p14
EC Number: 2.7.10.1
Summary: fibroblast growth factor receptor subtype expressed in lung and kidney [RGD, Feb 2006]
Catalytic Activity: ATP + a [protein]-L-tyrosine = ADP + a [protein]-L-tyrosine phosphate. {ECO:0000255 PROSITE- ProRule:PRU10028}.
Enzyme Regulation: Present in an inactive conformation in the absence of bound ligand. Ligand binding leads to dimerization and activation by autophosphorylation on tyrosine residues (By similarity)
Function: Tyrosine-protein kinase that acts as cell-surface receptor for fibroblast growth factors and plays a role in the regulation of cell proliferation, differentiation and migration, and in regulation of lipid metabolism, bile acid biosynthesis, glucose uptake, vitamin D metabolism and phosphate homeostasis. Required for normal down-regulation of the expression of CYP7A1, the rate-limiting enzyme in bile acid synthesis, in response to FGF19. Phosphorylates PLCG1 and FRS2. Ligand binding leads to the activation of several signaling cascades. Activation of PLCG1 leads to the production of the cellular signaling molecules diacylglycerol and inositol 1,4,5-trisphosphate. Phosphorylation of FRS2 triggers recruitment of GRB2, GAB1, PIK3R1 and SOS1, and mediates activation of RAS, MAPK1/ERK2, MAPK3/ERK1 and the MAP kinase signaling pathway, as well as of the AKT1 signaling pathway. Promotes SRC-dependent phosphorylation of the matrix protease MMP14 and its lysosomal degradation. FGFR4 signaling is down-regulated by receptor internalization and degradation; MMP14 promotes internalization and degradation of FGFR4 (By similarity)
Ptm: Autophosphorylated. Binding of FGF family members together with heparan sulfate proteoglycan or heparin promotes receptor dimerization and autophosphorylation on tyrosine residues. Autophosphorylation occurs in trans between the two FGFR molecules present in the dimer (By similarity)
Ptm: N-glycosylated. Full maturation of the glycan chains in the Golgi is essential for high affinity interaction with FGF19 (By similarity)
Ptm: Ubiquitinated. Subject to proteasomal degradation when not fully glycosylated (By similarity)
Similarity: Belongs to the protein kinase superfamily. Tyr protein kinase family. Fibroblast growth factor receptor subfamily
Similarity: Contains 1 protein kinase domain
Similarity: Contains 3 Ig-like C2-type (immunoglobulin-like) domains
Subcellular Location: Cell membrane; Single-pass type I membrane protein. Endosome . Endoplasmic reticulum . Note=Internalized from the cell membrane to recycling endosomes, and from there back to the cell membrane
Subunit: Monomer. Homodimer after ligand binding. Interacts with FGF1, FGF2, FGF4, FGF6, FGF8, FGF9, FGF16, FGF17, FGF18, FGF19, FGF21 and FGF23 (in vitro). Binding affinity for FGF family members is enhanced by interactions between FGFs and heparan sulfate proteoglycans. Interacts with KLB; this strongly increases the affinity for FGF19 and FGF23. Affinity for FGF19 is strongly increased by KLB and sulfated glycosaminoglycans. KLB and KL both interact with the core-glycosylated FGFR4 in the endoplasmic reticulum and promote its degradation, so that only FGFR4 with fully mature N-glycans is expressed at the cell surface. Identified in a complex with NCAM1, CDH2, PLCG1, FRS2, SRC, SHC1, GAP43 and CTTN. Interacts with MMP14 and HIP1 (By similarity)
KEGG pathways: Endocytosis; MAPK signaling pathway; PI3K-Akt signaling pathway; Rap1 signaling pathway; Ras signaling pathway; Regulation of actin cytoskeleton; Signaling pathways regulating pluripotency of stem cells
Reactome pathways: Adaptive Immune System; betaKlotho-mediated ligand binding; Constitutive PI3K/AKT Signaling in Cancer; DAP12 interactions; DAP12 signaling; Disease; Downstream signaling events of B Cell Receptor (BCR); Downstream signaling of activated FGFR; Downstream signal transduction; Fc epsilon receptor (FCERI) signaling; FGFR4 ligand binding and activation; FGFR ligand binding and activation; FRS2-mediated cascade; GAB1 signalosome; IGF1R signaling cascade; Immune System; Innate Immune System; Insulin receptor signalling cascade; IRS-mediated signalling; IRS-related events; IRS-related events triggered by IGF1R; Klotho-mediated ligand binding; Negative regulation of FGFR signaling; NGF signalling via TRKA from the plasma membrane; Phospholipase C-mediated cascade; PI3K/AKT activation; PI3K/AKT Signaling in Cancer; PI-3K cascade; PI3K Cascade; PI3K events in ERBB2 signaling; PI3K events in ERBB4 signaling; PIP3 activates AKT signaling; Role of LAT2/NTAL/LAB on calcium mobilization; SHC-mediated cascade; Signaling by EGFR; Signaling by EGFR in Cancer; Signaling by ERBB2; Signaling by ERBB4; Signaling by FGFR; Signaling by FGFR4 mutants; Signaling by FGFR in disease; Signaling by FGFR mutants; Signaling by Insulin receptor; Signaling by PDGF; Signaling by SCF-KIT; Signaling by the B Cell Receptor (BCR); Signaling by Type 1 Insulin-like Growth Factor 1 Receptor (IGF1R); Signalling by NGF; Signal Transduction
GO function: ATP binding (IEA); fibroblast growth factor-activated receptor activity (IPI); fibroblast growth factor binding (ISS); heparin binding (ISS)
GO process: alveolar secondary septum development (IEA); cell migration (ISS); fibroblast growth factor receptor signaling pathway (IPI); glucose homeostasis (ISS); organ induction (IEA); peptidyl-tyrosine phosphorylation (ISS); phosphate ion homeostasis (ISS); positive regulation of cell proliferation (ISS); positive regulation of DNA biosynthetic process (ISS); positive regulation of ERK1 and ERK2 cascade (ISS); positive regulation of metalloenzyme activity (ISS); positive regulation of proteolysis (ISS); protein autophosphorylation (ISS); regulation of bile acid biosynthetic process (ISS); regulation of cholesterol homeostasis (ISS); regulation of extracellular matrix disassembly (ISS); regulation of lipid metabolic process (ISS)
GO component: cell-cell junction (IEA); endoplasmic reticulum (ISS); endosome (IEA); integral component of plasma membrane (ISS); nucleus (IEA)
Domains: Fibroblast growth factor receptor family; Immunoglobulin I-set; Immunoglobulin subtype 2; Immunoglobulin-like domain; Immunoglobulin-like fold; Protein kinase domain; Protein kinase, ATP binding site; Protein kinase-like domain; Serine-threonine/tyrosine-protein kinase catalytic domain; Tyrosine-protein kinase, active site; Tyrosine-protein kinase, catalytic domain